Regulated entity: ADAM12
Type: protein
Organism: Homo sapiens
Identifier: Q5JRP2

Curated causal relations that act on it:
miRNA30b (microRNA) destabilizes ADAM12 by post transcriptional regulation.
  Evidence (PMID 39742357; Homo sapiens, MDA-MB-231 cell): Dual-luciferase assays confirmed the presence of a binding site between miRNA30b and ADAM12. Western blot analysis revealed that overexpression of miRNA30b downregulated ADAM12 expression in MDA-MB-231 cells.